Operon: yfhF to yfhD operon
Species: Bacillus subtilis 168
Database: SubtiWiki

Genes in order:
1. yfhF (BSU_08510): unknown
2. yfhE (BSU_08500): unknown
3. yfhD (BSU_08490): unknown

Sigma factor: sigB, sigF, sigG
